Zebra_fish_miR9_network (GINsim logical model, repository sybila/biodivine-boolean-models)

This Boolean model displays the subtle role of miR-9 in the course of neural specification in zebra fish.

The node P denotes a proliferating progenitor state (P=1, N=0). It is defined by the expression of Her6 and/or Zic5. The node N denotes the differentiation of a progenitor into a neural precursor (N=1, N=0). 

By inhibiting genes (Her6, Zic5 and HuC) with opposite effects on neural differentiation, miR-9 activity generates an third, ambivalent stable state (P=0; N=0). This state is  poised for responding to both progenitor maintenance and commitment cues.

Model simulations qualitatively recapitulate all the experimental results presented in Coolen et al (submitted), for the wild-type as well as for various mutant situations (including loss-of-functions, ectopic gene expressions, and miR-9 target protection by morpholinos).


Species
- miR-9: symbol miR9; levels 0-1. miR-9 expression starts at late stages of embryogenesis, in progenitor cells and freshly determined neuronal precursors. miR-9 expression is absent from differentiating precursors.  Several studies showed that miR-9 tends to favor neuronal differentiation over progenitor proliferation (Leucht et al., 2008; Packer et al., 2008; Shibata et al., 2008; Yoo et al., 2009; Zhao et al., 2009; Bonev et al., 2011; Shibata et al., 2011).  In contrast, Delaloy et al. (2010) demonstrated that miR-9 promotes proliferation of human neural precursors cells, suggesting that miR-9 function is context-dependent
- her6: symbol Her6; levels 0-1. Her6 is a transcriptional repressor of the hairy/enhancer-of-split family involved in progenitor maintenance. Her6 is the direct ortholog of the mammalian gene Hes1 (Pasini et al., 2001) and is a member of the hairy/enhancer-of-split family of transcription factors-encoding genes (Hes). In rodents, there is compelling evidence that Hes1, as an effector of the Notch signaling pathway, prevents precocious differentiation of progenitors, notably through the direct inhibition of proneural factors (Hatakeyama et al., 2004). Likewise, a role of her6 in the maintenance of progenitor pools in the zebr
- zic5: symbol Zic5; levels 0-1. Zic5 is a zinc finger transcription factor involved in progenitor maintenance. Zic transcription factors act at different steps of neural development (Aruga, 2004). Like Hes proteins, some Zic factors have been shown to favor proliferation of neural progenitors and repress proneural factors expression (Inoue et al., 2007; Elsen et al., 2008). In zebrafish zic5 cooperates with zic2a in the regulation of tectal proliferation (Nyholm et al., 2007).
- elavl3/HuC: symbol HuC; levels 0-1. HuC is a RNA-binding protein encoded by the gene elavl3 and expressed in neuronal precursors. HuC has been shown to promote cell cycle exit and neuronal maturation. Hu proteins have been shown to promote neuronal maturation by increasing the stability and/or translation of target messenger RNAs encoding neuron specific factors, such as Mapt (Tau) (Aranda-Abreu et al., 1999) and neurofilament  M (Antic et al., 1999). Over-expression of Hu proteins has also been shown to promote cell cycle arrest (Akamatsu et al., 1999; Yano et al., 2005), and, in the mouse rhombencephalon, over-expression of el
- Progenitor: symbol P; levels 0-1. P denotes a cycling progenitor. It is characterized by the expression of Her6 and/or Zic5.
- Neural Precursor: symbol N; levels 0-1. N denotes a neuronal precursor, on the way to cell-cycle exit and neuronal maturation. It is defined by the expression of HuC.

Logical rules
- miR-9: level 1 if not Her6 and not N; otherwise 0
   inputs: Neural Precursor (inhibits), her6 (inhibits)
   PMID 18454145, PMID 19118166, PMID 18842901, PMID 19561591, PMID 19330006, PMID 21238922
- her6: level 1 if not miR9 and not N; otherwise 0
   inputs: miR-9 (inhibits), Neural Precursor (inhibits)
   PMID 11165489, PMID 15496443, PMID 19903880
- zic5: level 1 if not miR9 and not N; otherwise 0
   inputs: miR-9 (inhibits), Neural Precursor (inhibits)
   PMID 17507568, PMID 18191121, PMID 17215296
- elavl3/HuC: level 1 if not miR9 and not P; otherwise 0
   inputs: Progenitor (inhibits), miR-9 (inhibits)
   PMID 10436048, PMID 10049360, PMID 10449789, PMID 15671036
- Progenitor: level 1 if Her6 or Zic5; otherwise 0
   inputs: zic5 (activates), her6 (activates)
- Neural Precursor: level 1 if HuC; otherwise 0
   inputs: elavl3/HuC (activates)